EC 2.1.1.45: thymidylate synthase (BRENDA) (part 11 of 11)
Reaction: 5,10-methylenetetrahydrofolate + dUMP = dihydrofolate + dTMP
Inhibitors (-) in Acinetobacter baumannii / Aeromonas hydrophila / Ascaris suum / Aspergillus clavatus / Aspergillus fischeri / Aspergillus fumigatus / Aspergillus nidulans / Bacillus amyloliquefaciens / Bacillus anthracis / Bacillus cereus / Bacillus licheniformis / Bacillus mycoides / Bacteroides fragilis / Bacteroides thetaiotaomicron / Bartonella bacilliformis / Bartonella henselae / Bartonella quintana / Bordetella bronchiseptica / Bordetella parapertussis / Bordetella pertussis / Brucella abortus / Brucella melitensis / Brucella suis / Burkholderia ambifaria / Burkholderia dolosa / Burkholderia mallei / Burkholderia multivorans / Burkholderia pseudomallei / Burkholderia vietnamiensis / Chaetomium globosum / Chromobacterium violaceum / Clostridioides difficile / Coccidioides immitis / Comamonas testosteroni / Corynebacterium diphtheriae / Corynebacterium jeikeium / Coxiella burnetii / Cryptosporidium parvum / Cutibacterium acnes / Debaryomyces hansenii / Encephalitozoon cuniculi / Enterobacter sp. / Francisella tularensis / Fusobacterium nucleatum / Human alphaherpesvirus 1 / Legionella pneumophila / Leishmania amazonensis / Leishmania donovani / Leishmania infantum / Leishmania tropica / Listeria monocytogenes / Malacoplasma penetrans / Mycobacterium avium / Mycobacterium leprae / Mycobacterium tuberculosis variant bovis / Mycobacterium ulcerans / Mycoplasma genitalium / Mycoplasma pneumoniae / Neisseria meningitidis / Nocardia farcinica / Novosphingobium aromaticivorans / Pasteurella multocida / Plasmodium malariae / Porphyromonas gingivalis / Pseudomonas aeruginosa / Pseudomonas mendocina / Salmonella enterica / Salmonella enterica subsp. enterica serovar Paratyphi A / Salmonella enterica subsp. enterica serovar Typhi / Salmonella enterica subsp. enterica serovar Typhimurium / Schistosoma japonicum / Serratia proteamaculans / Shewanella putrefaciens / Shigella boydii / Shigella dysenteriae / Shigella flexneri / Shigella sonnei / Staphylococcus epidermidis / Staphylococcus haemolyticus / Staphylococcus saprophyticus / Stenotrophomonas maltophilia / Streptococcus agalactiae / Streptococcus mutans / Streptococcus pyogenes / Streptococcus sanguinis / Vibrio alginolyticus / Vibrio cholerae serotype O1 / Vibrio parahaemolyticus / Vibrio vulnificus / Yersinia bercovieri / Yersinia enterocolitica / Yersinia frederiksenii / Yersinia intermedia / Yersinia mollaretii / Yersinia pestis / Yersinia pseudotuberculosis / [Candida] glabrata / [Haemophilus] ducreyi: N,O-didansyl-L-tyrosine [Ferrari 2008]

Protein in Danio rerio: studied in [Zhang 2010]
Substrates and products in Danio rerio: 5,10-methylenetetrahydrofolate + dUMP -> dihydrofolate + dTMP [Zhang 2010]; the enzyme is specifically bound with its cognate mRNA in vitro and in vivo [Zhang 2010]
Function in Danio rerio: physiological function (the enzyme is indispensable for DNA replication in actively dividing cells) [Zhang 2010]
Expression in Danio rerio: up-regulated (the expression of thymidylate synthase is increased by about 6fold when embryos are treated with 0.001 mM 5-fluorouracil and there is a greater than 10fold increase in the enzyme protein level after treatment with 0.0004 mM ZD1694) [Zhang 2010]
Source tissue in Danio rerio: embryo [Zhang 2010]
Stability in Danio rerio: treatment of zebrafish embryos with 5-fluorouracil increases the enzyme stability significantly, the half life of enzyme protein is about 2.7 times longer than in untreated embryos [Zhang 2010]

Protein in Daucus carota: carrot, wild and culture form [Bachmann 1987, Nielsen 1988]
Natural substrates and products in Daucus carota: 5,10-methylenetetrahydrofolate + dUMP -> dihydrofolate + dTMP [Bachmann 1987, Nielsen 1988]
Substrates and products in Daucus carota: 5,10-methylenetetrahydrofolate + dUMP <=> dihydrofolate + dTMP [Bachmann 1987, Nielsen 1988]
Inhibitors (-) in Daucus carota: 5-fluoro-2'-deoxyuridylic acid [Bachmann 1987, Nielsen 1988]
Molecular weight in Daucus carota: 185000 Da (gel filtration) [Nielsen 1988]
Purification in Daucus carota: partially [Nielsen 1988]

Protein in Escherichia coli EM 20031 K12: studied in [Haertle 1979]
Natural substrates and products in Escherichia coli EM 20031 K12: 5,10-methylenetetrahydrofolate + dUMP -> dihydrofolate + dTMP (biosynthesis of thymidylic acid, only de novo source of thymidine, crucial for DNA replication in every organism) [Haertle 1979]
Substrates and products in Escherichia coli EM 20031 K12: 5,10-methylenetetrahydrofolate + 2'-fluoro-2'-deoxyuridine 5'-phosphate -> 7,8-dihydrofolate + ? [Haertle 1979]; 5,10-methylenetetrahydrofolate + dUMP <=> dihydrofolate + dTMP [Haertle 1979]; nucleotides with large substituents on the 2' position are no substrates [Haertle 1979]; enzyme catalyzes the exchange of a hydrogen atom between water and position 5 of dUMP, occurrence of reactions other than a methyl-group transfer during the interaction of the enzyme with its 2 substrates [Haertle 1979]

Protein in Cryptococcus neoformans B-3501A: TMP1 (P0CS13) (encapsulated yeast-like fungus, GenBank accession No.) [Livi 1994]; TMP1 (P0CS13) [Tong 1998]
Natural substrates and products in Cryptococcus neoformans B-3501A: 5,10-methylenetetrahydrofolate + dUMP -> dihydrofolate + dTMP (biosynthesis of thymidylic acid, only de novo source of thymidine, crucial for DNA replication in every organism) [Livi 1994]; 5,10-methylenetetrahydrofolate + dUMP -> dihydrofolate + dTMP [Tong 1998]
Substrates and products in Cryptococcus neoformans B-3501A: 5,10-methylenetetrahydrofolate + dUMP <=> dihydrofolate + dTMP [Livi 1994, Tong 1998]

Protein in Lacticaseibacillus casei TS N229D: and strain TS N229C [Finer-Moore 1996]
Natural substrates and products in Lacticaseibacillus casei TS N229D: 5,10-methylenetetrahydrofolate + dUMP -> dihydrofolate + dTMP [Finer-Moore 1996]
Substrates and products in Lacticaseibacillus casei TS N229D: 5,10-methylenetetrahydrofolate + 2'-deoxycytidine 5'-monophosphate -> dihydrofolate + cytidine phosphate (only mutant TS N229D) [Finer-Moore 1996]; 5,10-methylenetetrahydrofolate + dUMP <=> dihydrofolate + dTMP [Finer-Moore 1996]; dCMP is no substrate, exception mutant TS N229D [Finer-Moore 1996]

Protein in Enterobacteria phage T6: studied in [Horinishi 1972, Galivan 1974]
Natural substrates and products in Enterobacteria phage T6: 5,10-methylenetetrahydrofolate + dUMP -> dihydrofolate + dTMP [Horinishi 1972, Galivan 1974]
Substrates and products in Enterobacteria phage T6: 5,10-methylenetetrahydrofolate + dUMP <=> dihydrofolate + dTMP [Horinishi 1972, Galivan 1974]
KM in Enterobacteria phage T6: 0.03 mM for 2'-deoxyuridylate (phage infected E. coli) [Horinishi 1972]

Protein in Trypanosoma brucei gambiense: studied in [Al Chalabi 1977]
Natural substrates and products in Trypanosoma brucei gambiense: 5,10-methylenetetrahydrofolate + dUMP -> dihydrofolate + dTMP [Al Chalabi 1977]
Substrates and products in Trypanosoma brucei gambiense: 5,10-methylenetetrahydrofolate + dUMP <=> dihydrofolate + dTMP [Al Chalabi 1977]
pH optimum in Trypanosoma brucei gambiense: 6.5-6.7 [Al Chalabi 1977]

Protein in Rattus norvegicus Wistar: studied in [Nakata 1987]
Natural substrates and products in Rattus norvegicus Wistar: 5,10-methylenetetrahydrofolate + dUMP -> dihydrofolate + dTMP [Nakata 1987]
Substrates and products in Rattus norvegicus Wistar: (6S)-tetrahydropteroylglutamate + 2-deoxyuridylate -> 7,8-dihydropteroylglutamate + thymidine phosphate [Nakata 1987]; 5,10-methylenetetrahydrofolate + dUMP <=> dihydrofolate + dTMP [Nakata 1987]

Protein in Plasmodium yoelii: studied in [Hekmat-Nejad 1996]
Natural substrates and products in Plasmodium yoelii: 5,10-methylenetetrahydrofolate + dUMP -> dihydrofolate + dTMP [Hekmat-Nejad 1996]
Substrates and products in Plasmodium yoelii: 5,10-methylenetetrahydrofolate + dUMP <=> dihydrofolate + dTMP [Hekmat-Nejad 1996]
Inhibitors (-) in Plasmodium yoelii: 5-Fluoroorotate [Hekmat-Nejad 1996]

Protein in Abies sp.: pine [Bachmann 1987]
Natural substrates and products in Abies sp.: 5,10-methylenetetrahydrofolate + dUMP -> dihydrofolate + dTMP [Bachmann 1987]
Substrates and products in Abies sp.: 5,10-methylenetetrahydrofolate + dUMP <=> dihydrofolate + dTMP [Bachmann 1987]

Protein in Chlamydomonas reinhardtii: studied in [Bachmann 1987]
Natural substrates and products in Chlamydomonas reinhardtii: 5,10-methylenetetrahydrofolate + dUMP -> dihydrofolate + dTMP [Bachmann 1987]
Substrates and products in Chlamydomonas reinhardtii: 5,10-methylenetetrahydrofolate + dUMP <=> dihydrofolate + dTMP [Bachmann 1987]

Protein in Nicotiana tabacum: tobacco [Bachmann 1987]
Natural substrates and products in Nicotiana tabacum: 5,10-methylenetetrahydrofolate + dUMP -> dihydrofolate + dTMP [Bachmann 1987]
Substrates and products in Nicotiana tabacum: 5,10-methylenetetrahydrofolate + dUMP <=> dihydrofolate + dTMP [Bachmann 1987]

Protein in Trypanosoma rhodesiense: causes human sleeping sickness [Al Chalabi 1977]
Natural substrates and products in Trypanosoma rhodesiense: 5,10-methylenetetrahydrofolate + dUMP -> dihydrofolate + dTMP [Al Chalabi 1977]
Substrates and products in Trypanosoma rhodesiense: 5,10-methylenetetrahydrofolate + dUMP <=> dihydrofolate + dTMP [Al Chalabi 1977]

Protein in Escherichia coli R2: studied in [Dolnick 1978]
Natural substrates and products in Escherichia coli R2: 5,10-methylenetetrahydrofolate + dUMP -> dihydrofolate + dTMP (biosynthesis of thymidylic acid, only de novo source of thymidine, crucial for DNA replication in every organism) [Dolnick 1978]
Substrates and products in Escherichia coli R2: 5,10-methylenetetrahydrofolate + dUMP <=> dihydrofolate + dTMP [Dolnick 1978]

Protein in Aedes aegypti / Brugia pahangi: studied in [So 1994]
Natural substrates and products in Aedes aegypti / Brugia pahangi: 5,10-methylenetetrahydrofolate + dUMP -> dihydrofolate + dTMP [So 1994]
Substrates and products in Aedes aegypti / Brugia pahangi: 5,10-methylenetetrahydrofolate + dUMP <=> dihydrofolate + dTMP [So 1994]

Protein in Neisseria gonorrhoeae MS11: studied in [Carlson 1997]
Natural substrates and products in Neisseria gonorrhoeae MS11: 5,10-methylenetetrahydrofolate + dUMP -> dihydrofolate + dTMP (biosynthesis of thymidylic acid, only de novo source of thymidine, crucial for DNA replication in every organism) [Carlson 1997]
Substrates and products in Neisseria gonorrhoeae MS11: 5,10-methylenetetrahydrofolate + dUMP <=> dihydrofolate + dTMP [Carlson 1997]

Protein in Bacillus phage phi3T / Lactococcus lactis: studied in [Stout 1998]
Natural substrates and products in Bacillus phage phi3T / Lactococcus lactis: 5,10-methylenetetrahydrofolate + dUMP -> dihydrofolate + dTMP [Stout 1998]
Substrates and products in Bacillus phage phi3T / Lactococcus lactis: 5,10-methylenetetrahydrofolate + dUMP <=> dihydrofolate + dTMP [Stout 1998]

Protein in Trichinella pseudospiralis: studied in [Golos 2001]
Natural substrates and products in Trichinella pseudospiralis: 5,10-methylenetetrahydrofolate + dUMP -> dihydrofolate + dTMP [Golos 2001]
Substrates and products in Trichinella pseudospiralis: 5,10-methylenetetrahydrofolate + dUMP <=> dihydrofolate + dTMP [Golos 2001]

Protein in Archaeoglobus fulgidus / Methanocaldococcus jannaschii / Methanothermobacter thermautotrophicus: studied in [Leduc 2004]
Substrates and products in Archaeoglobus fulgidus / Methanocaldococcus jannaschii / Methanothermobacter thermautotrophicus: 5,10-methylenetetrahydrofolate + dUMP -> dihydrofolate + dTMP [Leduc 2004]
Names used in Archaeoglobus fulgidus / Methanocaldococcus jannaschii / Methanothermobacter thermautotrophicus: ThyA [Leduc 2004]

Protein in Methanopyrus kandleri: AV19 [Leduc 2004]
Substrates and products in Methanopyrus kandleri: 5,10-methylenetetrahydrofolate + dUMP -> dihydrofolate + dTMP [Leduc 2004]
Names used in Methanopyrus kandleri: ThyA [Leduc 2004]

Protein in Corynebacterium glutamicum NCHU 87078: studied in [Kan 2010]
Substrates and products in Corynebacterium glutamicum NCHU 87078: 5,10-methylenetetrahydrofolate + dUMP -> dihydrofolate + dTMP [Kan 2010]; thymidylate synthase form ThyX has no activity in Corynebacterium glutamicum [Kan 2010]

Protein in Trypanosoma brucei 427: Q27783 [Gibson 2016]
Natural substrates and products in Trypanosoma brucei 427: the bifunctional folate and pyrimidine-metabolising enzyme dihydrofolate reductase-thymidylate synthase dihydrofolate reductase-thymidylate synthase is expressed from a single gene as a homodimer comprising of an N-terminal DHFR domain fused via a linker peptide to a thymidylate synthase domain at the C-terminus [Gibson 2016]
Substrates and products in Trypanosoma brucei 427: no activity with folic acid and the structurally related pterins (biopterin, dihydrobiopterin, sepiapterin and neopterin) as substrates by enzyme DHFR-TS [Gibson 2016]

Protein in Plasmodium falciparum TM4/8.2: P13922 [Dasgupta 2008]
Substrates and products in Plasmodium falciparum TM4/8.2: 5,10-methylenetetrahydrofolate + dUMP -> dihydrofolate + dTMP [Dasgupta 2008]

Protein in Caenorhabditis elegans Bristol N2: studied in [Kim 2008]
Substrates and products in Caenorhabditis elegans Bristol N2: 5,10-methylenetetrahydrofolate + dUMP -> dihydrofolate + dTMP [Kim 2008]

Protein in Thermotoga maritima: studied in [Chernyshev 2007]
Reaction and mechanism in Thermotoga maritima: 5,10-methylenetetrahydrofolate + dUMP = dihydrofolate + dTMP (O2 and methylenetetrahydrofolate compete for the reduced enzyme after dUMP binding. dUMP enhances the rate of the oxidative half reaction and while the oxidase reaction is faster than the reaction with methylenetetrahydrofolate, this cofactor slows down the consumption of NADPH in the presence of O2 in accordance with substrate competition. dUMP, the substrate of the oxidative half reaction does not affect the reductive half reaction. In the absence of the second substrate methylenetetrahydrofolate, dUMP enhances the reaction of molecular oxygen with the reduced enzyme) [Chernyshev 2007]

Protein in Mycobacterium tuberculosis H37Rv: thyA (P9WFR9) (isoform ThyA) [Hunter 2008]
Substrates and products in Mycobacterium tuberculosis H37Rv: 5,10-methylenetetrahydrofolate + dUMP -> dihydrofolate + dTMP [Hunter 2008]

Protein in Corynebacterium glutamicum ATCC 13032: studied in [Park 2010]
Substrates and products in Corynebacterium glutamicum ATCC 13032: 5,10-methylenetetrahydrofolate + dUMP -> dihydrofolate + dTMP [Park 2010]

Protein in Helicobacter pylori SS1: studied in [Wang 2011]
Substrates and products in Helicobacter pylori SS1: 5,10-methylenetetrahydrofolate + dUMP -> dihydrofolate + dTMP [Wang 2011]

Protein in Enterococcus faecalis ATCC 700802: thyA (Q834R3) [Catalano 2016]
Substrates and products in Enterococcus faecalis ATCC 700802: 5,10-methylenetetrahydrofolate + dUMP -> dihydrofolate + dTMP [Catalano 2016]

Protein in no activity in Aeropyrum pernix / no activity in Aquifex aeolicus / no activity in Pyrobaculum aerophilum / no activity in Pyrococcus abyssi / no activity in Pyrococcus horikoshii / no activity in Sulfolobus solfataricus / no activity in Sulfolobus tokodaii / no activity in Thermoplasma acidophilum / no activity in Thermoplasma volcanium / no activity in Thermotoga maritima: studied in [Leduc 2004]

Protein in no activity in Pyrococcus furiosus: DSM 3638 [Leduc 2004]

References:
[Bachmann 1987] Bachmann, B.; Follmann, H. Deoxyribonucleotide biosynthesis in green algae: characterization of thymidylate synthase-dihydrofolate reductase in Scenedesmus obliquus (1987), Arch. Biochem. Biophys., 256, 244-252.
[Horinishi 1972] Horinishi, H.; Greenberg, D.M. Purification and properties of thymidylate synthase from calf thymus (1972), Biochim. Biophys. Acta, 258, 741-752.
[Galivan 1974] Galivan, J.; Maley, G.F.; Maley, F. Purification and properties of T2 bacteriophage-induced thymidylate synthetase (1974), Biochemistry, 13, 2282-2289.
[Al Chalabi 1977] Al Chalabi, K.; Gutteridge, W.E. Presence and properties of thymidylate synthase in trypanosomatids (1977), Biochim. Biophys. Acta, 481, 71-79.
[Dolnick 1978] Dolnick, B.J.; Cheng, Y.C. Human thymidylate synthetase. II. Derivatives of pteroylmono- and -polyglutamates as substrates and inhibitors (1978), J. Biol. Chem., 253, 3563-3567.
[Haertle 1979] Haertle, T.; Wohlrab, F.; Guschlbauer, W. Thymidylate synthetase from Escherichia coli K12. Purification, and dependence of kinetic properties on sugar conformation and size of the 2 substituent (1979), Eur. J. Biochem., 102, 223-230.
[Nakata 1987] Nakata, R.; Tsukamoto, I.; Miyoshi, M.; Kojo, S. Purification and characterization of thymidylate synthetase from rat regenerating liver (1987), Biochim. Biophys. Acta, 924, 297-302.
[Nielsen 1988] Nielsen, E.; Cella, R. Thymidylate synthase in plant cells: Kinetic and molecular properties of the enzyme from Daucus carota L. cell cultures (1988), Plant Cell Physiol., 29, 503-508.
[Livi 1994] Livi, L.L.; Edman, U.; Schneider, G.P.; Greene, P.J.; Santi, D.V. Cloning, expression and characterization of thymidylate synthase from Cryptococcus neoformans (1994), Gene, 150, 221-226.
[So 1994] So, N.N.C.; Wong, P.C.L.; Ko, R.C. Angiostrongylus cantonensis: Characterization of thymidylate synthetase (1994), Exp. Parasitol., 79, 526-535.
[Finer-Moore 1996] Finer-Moore, J.S.; Liu, L.; Schafmeister, C.E.; Birdsall, D.L.; Mau, T.; Santi, D.V.; Stroud, R.M. Partitioning roles of side chains in affinity, orientation, and catalysis with structures for mutant complexes: Asparagine-229 in thymidylate synthase (1996), Biochemistry, 35, 5125-5136.
[Hekmat-Nejad 1996] Hekmat-Nejad, M.; Rathod, P.K. Kinetics of Plasmodium flaciparum thymidylate synthase: interactions with high-affinity metabolites of 5-fluoroorotate and D1694 (1996), Antimicrob. Agents Chemother., 40, 1628-1632.
[Carlson 1997] Carlson, J.H.; Hill, S.A. Identification and characterization of thymidylate synthase from Neisseria gonorrhoeae (1997), FEMS Microbiol. Lett., 151, 225-230.
[Stout 1998] Stout, T.J.; Schellenberger, U.; Santi, D.V.; Stroud, R.M. Crystal structures of a unique thermal-stable thymidylate synthase from Bacillus subtilis (1998), Biochemistry, 37, 14736-14747.
[Tong 1998] Tong, Y.; Liu-Chen, X.; Ercikan-Abali, E.A.; Capiaux, G.M.; Zhao, S.C.; Banerjee, D.; Bertino, J.R. Isolation and characterization of Thymitaq (AG337) and 5-fluoro-2-deoxyuridylate-resistant mutants of human thymidylate synthase from ethyl methanesulfonate-exposed human sarcoma HT1080 cells (1998), J. Biol. Chem., 273, 11611-11618.
[Golos 2001] Golos, B.; Dzik, J.M.; Kazimierczuk, Z.; Ciesla, J.; Zielinski, Z.; Jankowska, J.; Kraszewski, A.; Stawinski, J.; Rode, W.; Shugar, D. Interaction of thymidylate synthase with the 5'-thiophosphates, 5'-dithiophosphates, 5'-H-phosphonates and 5'-S-thiosulfates of 2'-deoxyuridine, thymidine and 5-fluoro-2'-deoxyuridine (2001), Biol. Chem., 382, 1439-1445.
[Leduc 2004] Leduc, D.; Graziani, S.; Meslet-Cladiere, L.; Sodolescu, A.; Liebl, U.; Myllykallio, H. Two distinct pathways for thymidylate (dTMP) synthesis in (hyper)thermophilic bacteria and archaea (2004), Biochem. Soc. Trans., 32, 231-235.
[Dasgupta 2008] Dasgupta, T.; Anderson, K.S. Probing the role of parasite-specific, distant structural regions on communication and catalysis in the bifunctional thymidylate synthase-dihydrofolate reductase from Plasmodium falciparum (2008), Biochemistry, 47, 1336-1345.
[Kim 2008] Kim, S.; Park, D.H.; Shim, J. Thymidylate synthase and dihydropyrimidine dehydrogenase levels are associated with response to 5-fluorouracil in Caenorhabditis elegans (2008), Mol. Cells, 26, 344-349.
[Chernyshev 2007] Chernyshev, A.; Fleischmann, T.; Koehn, E.M.; Lesley, S.A.; Kohen, A. The relationships between oxidase and synthase activities of flavin dependent thymidylate synthase (FDTS) (2007), Chem. Commun. (Camb. ), 19, 2861-2863.
[Hunter 2008] Hunter, J.H.; Gujjar, R.; Pang, C.K.; Rathod, P.K. Kinetics and ligand-binding preferences of Mycobacterium tuberculosis thymidylate synthases, ThyA and ThyX (2008), PLoS ONE, 3, e2237.
[Ferrari 2008] Ferrari, S.; Losasso, V.; Costi, M. Sequence-based identification of specific drug target regions in the thymidylate synthase enzyme family (2008), ChemMedChem, 3, 392-401.
[Kan 2010] Kan, S.C.; Liu, J.S.; Hu, H.Y.; Chang, C.M.; Lin, W.D.; Wang, W.C.; Hsu, W.H. Biochemical characterization of two thymidylate synthases in Corynebacterium glutamicum NCHU 87078 (2010), Biochim. Biophys. Acta, 1804, 1751-1759.
[Park 2010] Park, M.; Cho, S.; Lee, H.; Sibley, C.H.; Rhie, H. Alternative thymidylate synthase, ThyX, involved in Corynebacterium glutamicum ATCC 13032 survival during stationary growth phase (2010), FEMS Microbiol. Lett., 307, 128-134.
[Zhang 2010] Zhang, Y.; Yang, S.; Liu, M.; Song, C.; Wu, N.; Ling, P.; Chu, E.; Lin, X. Interaction between thymidylate synthase and its cognate mRNA in zebrafish embryos (2010), PLoS ONE, 5, e10618.
[Wang 2011] Wang, K.; Wang, Q.; Chen, J.; Chen, L.; Jiang, H.; Shen, X. Crystal structure and enzymatic characterization of thymidylate synthase X from Helicobacter pylori strain SS1 (2011), Protein Sci., 20, 1398-1410.
[Gibson 2016] Gibson, M.W.; Dewar, S.; Ong, H.B.; Sienkiewicz, N.; Fairlamb, A.H. Trypanosoma brucei DHFR-TS revisited characterisation of a bifunctional and highly unstable recombinant dihydrofolate reductase-thymidylate synthase (2016), PLoS Negl. Trop. Dis., 10, e0004714 .
[Catalano 2016] Catalano, A.; Luciani, R.; Carocci, A.; Cortesi, D.; Pozzi, C.; Borsari, C.; Ferrari, S.; Mangani, S. X-ray crystal structures of Enterococcus faecalis thymidylate synthase with folate binding site inhibitors (2016), Eur. J. Med. Chem., 123, 649-664 .